MNXR186226: reaction in the MetaNetX namespace

Reaction: sn-glycerol 3-phosphate + Acyl-[acyl-carrier protein] = ACP
Not balanced or not checked.
Compounds:
- sn-glycerol 3-phosphate (MNXM66; chebi:57597), C3H7O6P, charge -2, SMILES O=P([O-])([O-])OC[C@H](O)CO
- Acyl-[acyl-carrier protein] (MNXM729096; seedM:cpd11628)
- ACP (MNXM740696; seedM:cpd11493)

The same reaction in each source database:
- ModelSEED rxn45303: Glycerol-3-phosphate + Acyl-[acyl-carrier protein] = ACP
